# 3-[(R)-glyceryl]-diphospho-5'-guanosine:7,8-didemethyl-8-hydroxy-5-deazariboflavin 3-phosphoglycerate transferase
KEGG reaction R12649

Equation
3-(D-Glyceryl)-diphospho-5'-guanosine + 7,8-Didemethyl-8-hydroxy-5-deazariboflavin <=> GMP + 3PG-factor 420-0

Compounds
  GMP (C00144, C10H14N5O8P)
  7,8-Didemethyl-8-hydroxy-5-deazariboflavin (C19154, C16H17N3O7)
  3-(D-Glyceryl)-diphospho-5'-guanosine (C22298)
  3PG-factor 420-0 (C22299, C19H22N3O13P)

Substrate-product pairs
  GMP / 3-(D-Glyceryl)-diphospho-5'-guanosine (RC00002)
  7,8-Didemethyl-8-hydroxy-5-deazariboflavin / 3PG-factor 420-0 (RC00017)

Enzymes
  2-phospho-L-lactate transferase (EC 2.7.8.28)
